Capsule polysaccharide biosynthesis in Bacteroides thetaiotaomicron (strain ATCC 29148 / DSM 2079 / JCM 5827 / CCUG 10774 / NCTC 10582 / VPI-5482 / E50)

Class: Capsule biogenesis

Member: D-glycero-alpha-D-manno-heptose-1,7-bisphosphate 7-phosphatase, gene gmhB (BT_0477), UniProt Q8AAI7, EC 3.1.3.83
  D-glycero-alpha-D-manno-heptose 1,7-bisphosphate + H2O = D-glycero-alpha-D-manno-heptose 1-phosphate + phosphate [RHEA:28522] PMID:20050615
  Cofactors: Mg(2+)
  Location: Cytoplasm
  Function: Converts the D-glycero-alpha-D-manno-heptose 1,7-bisphosphate (alpha-HBP) intermediate into D-glycero-alpha-D-manno-heptose 1-phosphate by removing the phosphate group at the C-7 position.
  Evidence for the pathway: experimental (PMID:20050615)
